RAD17 (RAD17 homolog (S. pombe))
Signalling relations curated in SPIKE. Organism: Homo sapiens.

Member of: RAD17 [nucleoplasm] (family); RAD17-RFC (complex)
Upstream: APC/C-FZR1 inhibits (-) RAD17 by ubiquitination [Zhang 2010, PMID 20424596]
Upstream: ATM activates (+) RAD17 by phosphorylation. S635, S645 [Bao S 2001, PMID 11418864] [Post S 2001, PMID 11687627]
Upstream: ATR-ATRIP activates (+) RAD17 by phosphorylation [Yang 2003, PMID 12919958]
Upstream: ATR activates (+) RAD17 by phosphorylation [Bao S 2001, PMID 11418864]
Upstream: ssDNA-RPA activates (+) RAD17 by physical interaction [Harper 2007, PMID 18082599]
Downstream: RAD17 activates (+) 911-complex by physical interaction, acting on RAD9A [Harper 2007, PMID 18082599]
Interacts with: RAD9A (IP) [PMID 16189514]; RFC5 (IP) [PMID 16189514]; RFC4 (IP) [PMID 16189514]; RAD1 (IP) [PMID 16189514]; ALK (Y2H) [PMID 17145710]; SNU13 (IP) [PMID 16189514]; HUS1 (IP) [PMID 16189514]